MNXR170789: reaction in the MetaNetX namespace

Reaction: cob(II)alamin-[corrinoid adenosyltransferase] = apo-[corrinoid adenosyltransferase] + Vitamin B12r
Not balanced or not checked.
Compounds:
- cob(II)alamin-[corrinoid adenosyltransferase] (MNXM1090954; rheaG:14742)
- apo-[corrinoid adenosyltransferase] (MNXM1090955; rheaG:14743)
- Vitamin B12r (MNXM1104738; seedM:cpd00423), C62H87CoN13O14P, charge -1, SMILES CC1=C(C)C=C2C(=C1)N1C=[N+]2[C@H]2O[C@H](CO)[C@@H](OP(=O)([O-])O[C@H](C)CNC(=O)CC[C@@]3(C)C4=C(C)C5=[N+]6C(=CC7=C(CCC(N)=O)[C@](C)(CC(N)=O)C8=C(C)C9=[N+]%10[C@@](C)([C@@H]([C@@H]3CC(N)=O)N4[Co-3]16%10N78)[C@@](C)(CC(N)=O)[C@@H]9CCC(N)=O)C(C)(C)[C@@H]5CCC(N)=O)[C@H]2O

The same reaction in each source database:
- Rhea 56788: apo-[corrinoid adenosyltransferase] + cob(II)alamin = cob(II)alamin-[corrinoid adenosyltransferase]
